Pathway: phospholipid metabolism
Organism: Geobacter sp. (strain M21)

Class: Lipid metabolism

Member: Phosphate acyltransferase, gene plsX (GM21_1153), UniProt C6E341, EC 2.3.1.274
  a fatty acyl-[ACP] + phosphate = an acyl phosphate + holo-[ACP] [RHEA:42292]
  Location: Cytoplasm
  Function: Catalyzes the reversible formation of acyl-phosphate (acyl-PO(4)) from acyl-[acyl-carrier-protein] (acyl-ACP). This enzyme utilizes acyl-ACP as fatty acyl donor, but not acyl-CoA.
  Evidence for the pathway: by sequence model
